Neuromast hair cell development enabled by slc33a2 Drer
GO-CAM causal activity model. Organism: Danio rerio.

Activities:
1. activity of slc33a2 [mutant phenotype: PMID 41031086]
   is causally upstream of or within neuromast hair cell development [mutant phenotype: PMID 41031086]

Gene products: slc33a2